Holliday junction ATP-dependent DNA helicase ruvA (ruvA, PA0966)

Organism: Pseudomonas aeruginosa PAO1
Location: Cytoplasmic
General function: Replication, recombination and repair
Specific function: The ruvA-ruvB complex in the presence of ATP renatures cruciform structure in supercoiled DNA with palindromic sequence, indicating that it may promote strand exchange reactions in homologous recombination. RuvAB is an helicase that mediates the Holliday junction migration by localized denaturation and reannealing. RuvA stimulates, in the presence of DNA, the weak ATPase activity of ruvB. Binds both single- and double-stranded DNA (dsDNA). Binds preferentially to supercoiled rather than to relaxed dsDNA

Metabolites:
Adenosine triphosphate; ADP; Inorganic phosphate; Water

Gene Ontology:
Component: DNA helicase complex; Holliday junction helicase complex; macromolecular complex; protein complex
Function: adenyl nucleotide binding; adenyl ribonucleotide binding; ATP binding; binding; catalytic activity; DNA binding; DNA helicase activity; four-way junction helicase activity; helicase activity; hydrolase activity; hydrolase activity, acting on acid anhydrides; hydrolase activity, acting on acid anhydrides, in phosphorus-containing anhydrides; nucleic acid binding; nucleoside binding; nucleoside-triphosphatase activity; purine nucleoside binding; pyrophosphatase activity
Process: cellular macromolecule metabolic process; DNA metabolic process; DNA recombination; DNA repair; macromolecule metabolic process; metabolic process